Curated chemical-gene interactions, Comparative Toxicogenomics Database
Organism: Homo sapiens

The compound results in decreased expression of mRNA:
- CRX, EPHA2, HSPA6, HSPA7, IL19, OAS1, RCVRN, RN7SK (PMID 36126549)

The compound results in increased expression of mRNA:
- CDC20B, HIF1A-AS3 (PMID 36126549)

Interactions in context:
- the compound results in decreased phosphorylation of and results in decreased activity of NOS3 protein (PMID 38369087)

Effects on cell and tissue processes:
- the compound results in increased negative regulation of nitric oxide biosynthetic process, in Human Umbilical Vein Endothelial Cells (PMID 38369087)

Compound: tetrabromobisphenol S (MeSH C000708656)
